ERO1A (ERO1-like (S. cerevisiae))
Signalling relations curated in SPIKE. Organism: Homo sapiens.

Upstream: DDIT3 activates (+) ERO1A by transcription regulation [Namba 2009, PMID 19359519]
Interacts with: P4HB [PMID 10970843]; H2AX (IP) [PMID 20000738]; PDIA3 (IP) [PMID 17170699]